A mathematical model

Compartments: vacuole (size 1); cytosol (size 29)

Species
- His_vac [vacuole]: initial 3.44e+07
- His_cyt [cytosol]: initial 11100
- Hts1 [cytosol]: initial 13400
- His-AMP-Hts1 [vacuole]: symbol HisAMPHts1; initial 13400
- tRNA_His [cytosol]: initial 26800
- His-tRNA_His [cytosol]: symbol HistRNA_His; initial 241200
- Gcn2 [cytosol]: initial 279
- Gcn2(P) [cytosol]: symbol Gcn2P; initial 0
- eIF2-GDP [cytosol]: symbol eIF2GDP; initial 63000
- eIF2(P)-GDP [cytosol]: symbol eIF2PGDP; initial 0
- eIF2B [cytosol]: initial 5000
- eIF2B-eIF2-GDP [cytosol]: symbol eIF2BeIF2GDP; initial 0
- eIF2B-eIF2(P)-GDP [cytosol]: symbol eIF2BeIF2PGDP; initial 0
- eIF2-GTP [cytosol]: symbol eIF2GTP; initial 0
- TC [cytosol]: initial 0
- eIF1 [cytosol]: initial 81000
- eIF3 [cytosol]: initial 33000
- eIF5 [cytosol]: initial 67000
- TC-eIF5 [cytosol]: symbol TCeIF5; initial 0
- eIF5-eIF2-GDP [cytosol]: symbol eIF5eIF2GDP; initial 0
- eIF1-eIF3 [cytosol]: symbol eIF1eIF3; initial 0
- eIF3-eIF5 [cytosol]: symbol eIF3eIF5; initial 0
- eIF1-eIF3-eIF5 [cytosol]: symbol eIF1eIF3eIF5; initial 0
- TC-eIF5-eIF3 [cytosol]: symbol TCeIF5eIF3; initial 0
- MFC [cytosol]: initial 0
- MFC-eIF5 [cytosol]: symbol MFCeIF5; initial 0
- 40S [cytosol]: symbol _40S; initial 200000
- 43S [cytosol]: symbol _43S; initial 0
- 40S-mRNA [cytosol]: symbol _40SmRNA; initial 0
- Ribosome-mRNA [cytosol]: symbol RibosomemRNA; initial 0

Reactions
1. v1: (nothing) => His_vac [vacuole]
   rate = v1_1
2. v2: His_vac [vacuole] => His_cyt [cytosol]
   rate = k2 * His_vac
3. v3: Hts1 [cytosol] + His_cyt [cytosol] => His-AMP-Hts1 [vacuole]
   rate = k_cat1_Hts1 * Hts1 / (1 + K_M_His / His_cyt + K_M_ATP / ATP)
4. v4: tRNA_His [cytosol] + His-AMP-Hts1 [vacuole] => His-tRNA_His [cytosol] + Hts1 [cytosol]
   rate = k_cat2_Hts1 * HisAMPHts1 * tRNA_His / (K_M_tRNA_His + tRNA_His)
5. v5: His-tRNA_His [cytosol] => tRNA_His [cytosol]
   modifiers: Ribosome-mRNA [cytosol] (raises the rate), His-tRNA_His [cytosol]
   rate = k5 * 1 / (765 * (1 - 0.0193) / 30 + 765 * 0.0193 / 30 * 241200 / HistRNA_His) * RibosomemRNA
6. v6: Gcn2 [cytosol] => Gcn2(P) [cytosol]
   modifier: tRNA_His [cytosol] (raises the rate)
   rate = k6 * tRNA_His * Gcn2
7. v7: Gcn2(P) [cytosol] => Gcn2 [cytosol]
   rate = k7 * Gcn2P
8. v8: eIF2-GDP [cytosol] => eIF2(P)-GDP [cytosol]
   modifier: Gcn2(P) [cytosol] (raises the rate)
   rate = k8 * eIF2GDP * Gcn2P
9. v9: eIF2(P)-GDP [cytosol] => eIF2-GDP [cytosol]
   rate = k9 * eIF2PGDP
10. v10: eIF2(P)-GDP [cytosol] + eIF2B [cytosol] => eIF2B-eIF2(P)-GDP [cytosol]
   rate = k10 * eIF2B * eIF2PGDP
11. v11: eIF2B-eIF2(P)-GDP [cytosol] => eIF2(P)-GDP [cytosol] + eIF2B [cytosol]
   rate = k11 * eIF2BeIF2PGDP
12. v12: eIF2-GDP [cytosol] + eIF2B [cytosol] => eIF2B-eIF2-GDP [cytosol]
   rate = k12 * eIF2GDP * eIF2B
13. v13: eIF2B-eIF2-GDP [cytosol] => eIF2-GTP [cytosol] + eIF2B [cytosol]
   rate = k13 * eIF2BeIF2GDP
14. v14: eIF2-GTP [cytosol] => TC [cytosol]
   rate = k14 * eIF2GTP
15. v15: eIF2-GDP [cytosol] + eIF5 [cytosol] => eIF5-eIF2-GDP [cytosol]
   rate = k15 * eIF2GDP * eIF5
16. v16: eIF5-eIF2-GDP [cytosol] => eIF2-GDP [cytosol] + eIF5 [cytosol]
   rate = k16 * eIF5eIF2GDP
17. v17: TC [cytosol] + eIF5 [cytosol] => TC-eIF5 [cytosol]
   rate = k17 * TC * eIF5
18. v18: TC-eIF5 [cytosol] => TC [cytosol] + eIF5 [cytosol]
   rate = k18 * TCeIF5
19. v19: eIF1 [cytosol] + eIF3 [cytosol] => eIF1-eIF3 [cytosol]
   rate = k19 * eIF1 * eIF3
20. v20: eIF1-eIF3 [cytosol] => eIF1 [cytosol] + eIF3 [cytosol]
   rate = k20 * eIF1eIF3
21. v21: eIF1-eIF3 [cytosol] + eIF5 [cytosol] => eIF1-eIF3-eIF5 [cytosol]
   rate = k21 * eIF1eIF3 * eIF5
22. v22: eIF3 [cytosol] + eIF5 [cytosol] => eIF3-eIF5 [cytosol]
   rate = k22 * eIF3 * eIF5
23. v23: eIF3-eIF5 [cytosol] => eIF3 [cytosol] + eIF5 [cytosol]
   rate = k23 * eIF3eIF5
24. v24: eIF1 [cytosol] + eIF3-eIF5 [cytosol] => eIF1-eIF3-eIF5 [cytosol]
   rate = k24 * eIF1 * eIF3eIF5
25. v25: TC [cytosol] + eIF1-eIF3-eIF5 [cytosol] => MFC [cytosol]
   rate = k25 * TC * eIF1eIF3eIF5
26. v26: TC-eIF5 [cytosol] + eIF1-eIF3 [cytosol] => MFC [cytosol]
   rate = k26 * TCeIF5 * eIF1eIF3
27. v27: TC-eIF5 [cytosol] + eIF3 [cytosol] => TC-eIF5-eIF3 [cytosol]
   rate = k27 * eIF3 * TCeIF5
28. v28: TC-eIF5-eIF3 [cytosol] + eIF1 [cytosol] => MFC [cytosol]
   rate = k28 * eIF1 * TCeIF5eIF3
29. v29: TC-eIF5 [cytosol] + eIF1-eIF3-eIF5 [cytosol] => MFC-eIF5 [cytosol]
   rate = k29 * TCeIF5 * eIF1eIF3eIF5
30. v30: MFC-eIF5 [cytosol] => MFC [cytosol] + eIF5 [cytosol]
   rate = k30 * MFCeIF5
31. v31: MFC [cytosol] + 40S [cytosol] => 43S [cytosol]
   rate = k31 * MFC * _40S
32. v32: 43S [cytosol] => 40S-mRNA [cytosol] + eIF1 [cytosol] + eIF2-GDP [cytosol] + eIF3 [cytosol] + eIF5 [cytosol]
   modifier: Ribosome-mRNA [cytosol] (lowers the rate)
   rate = k32_0 * _43S * 37566 * (765 - RibosomemRNA / 37566 * 100) / (765 + RibosomemRNA / 37566 * 100) / ((765 - 180000 / 37566 * 100) / (765 + 180000 / 37566 * 100))
33. v33: 40S-mRNA [cytosol] => Ribosome-mRNA [cytosol]
   rate = k33 * _40SmRNA
34. v34: Ribosome-mRNA [cytosol] => 40S [cytosol]
   modifier: His-tRNA_His [cytosol] (raises the rate)
   rate = 1 / (765 * (1 - 0.0193) / 30 + 765 * 0.0193 / 30 * 241200 / HistRNA_His) * RibosomemRNA

Parameters
v1_1 (v1) = 34740 molecules per second; k2 = 0.001 per second; k_cat1_Hts1 = 40 per(molecule/cell) per second; K_M_His = 157000 molecules; K_M_ATP = 8.73e+06 molecules per cell; ATP = 3.67e+07 molecules per cell; k_cat2_Hts1 = 2.83 per(molecule/cell) per second; K_M_tRNA_His = 2440 molecules per cell; k5 = 4.92 per second; k6 = 6.08e-09 per(molecule/cell) per second; k7 = 0.01 per second; k8 = 0.000997 per(molecule/cell) per second
k9 = 0.01 per second; k10 = 0.0157 per(molecule/cell) per second; k11 = 1.41 per second; k12 = 0.0157 per(molecule/cell) per second; k13 = 1.41 per second; k14 = 0.423 per second; k15 = 0.000504 per(molecule/cell) per second; k16 = 1 per second; k17 = 0.000504 per(molecule/cell) per second; k18 = 1 per second; k19 = 0.000229 per(molecule/cell) per second; k20 = 1 per second
k21 = 5.38e-05 per(molecule/cell) per second; k22 = 0.0217 per(molecule/cell) per second; k23 = 1 per second; k24 = 1.31e-06 per(molecule/cell) per second; k25 = 0.0482 per(molecule/cell) per second; k26 = 0.000107 per(molecule/cell) per second; k27 = 0.00688 per(molecule/cell) per second; k28 = 0.000571 per(molecule/cell) per second; k29 = 0.00967 per(molecule/cell) per second; k30 = 1.14 per(molecule/cell) per second; k31 = 0.000596 per(molecule/cell) per second; k32_0 = 1.77 per second
k33 = 5.97 per second

This is You2010_General_Yeast_mRNA_Translation (BioModels MODEL8459127548).

Publication: PMID 20306461

This the model from the article:
A quantitative model for mRNA translation in Saccharomyces cerevisiae.
You T, Coghill GM, Brown AJ. Yeast. 2010 Mar 19. epub ahead of print, PMID: 20306461 , doi: 10.1002/yea.1770
Abstract:



Publication: A quantitative model for mRNA translation in Saccharomyces cerevisiae. | You T, Coghill GM, Brown AJ | Yeast (Chichester, England) , 10/ 2010 , Volume 27 , pages: 785-800 , PubMed ID: 20306461 | Physics Department, School of Natural and Computing Sciences, University of Aberdeen, Aberdeen, UK. | Messenger RNA (mRNA) translation is an essential step in eukaryotic gene expression that contributes to the regulation of this process. We describe a deterministic model based on ordinary differential equations that describe mRNA translation in Saccharomyces cerevisiae. This model, which was parameterized using published data, was developed to examine the kinetic behaviour of translation initiation factors in response to amino acid availability. The model predicts that the abundance of the eIF1-eIF3-eIF5 complex increases under amino acid starvation conditions, suggesting a possible auxiliary role for these factors in modulating translation initiation in addition to the known mechanisms involving eIF2. Our analyses of the robustness of the mRNA translation model suggest that individual cells within a randomly generated population are sensitive to external perturbations (such as changes in amino acid availability) through Gcn2 signalling. However, the model predicts that individual cells exhibit robustness against internal perturbations (such as changes in the abundance of translation initiation factors and kinetic parameters). Gcn2 appears to enhance this robustness within the system. These findings suggest a trade-off between the robustness and performance of this biological network. The model also predicts that individual cells exhibit considerable heterogeneity with respect to their absolute translation rates, due to random internal perturbations. Therefore, averaging the kinetic behaviour of cell populations probably obscures the dynamic robustness of individual cells. This highlights the importance of single-cell measurements for evaluating network properties.